Gene cluster studied by experiment.
Organism: Bacteroides fragilis
Genome: NC_016776.1, 946722-971045
Loci: BF638R_0778-BF638R_0810
Evidence: sequence homology analysis, microscopy
PMID: 20829291

Genes in order:

BF638R_RS03715, 1-1320 (+)
BF638R_RS03720 (rfbF), 1647-2459 (+)
BF638R_RS03725 (rfbG), 2482-3582 (+)
BF638R_RS03730, 3579-4019 (+)
BF638R_RS03735, 4032-4943 (+)
BF638R_RS24290, 5037-5186 (+)
BF638R_RS03740, 5337-5948 (+)
BF638R_RS03745, 5959-6921 (+): CAZyme, GT2 + GT2_Glycos_transf_2
BF638R_RS03750, 6921-8390 (+)
BF638R_RS03755, 8412-9386 (+): CAZyme, GT2 + GT2_Glycos_transf_2
BF638R_RS03760, 9392-10600 (+)
BF638R_RS03765, 10606-11754 (+)
BF638R_RS03770, 11776-12840 (+)
BF638R_RS03775, 12842-14014 (+)
BF638R_RS03780, 14011-15099 (+)
BF638R_RS03785, 15111-16100 (+)
BF638R_RS03790, 16102-17241 (+): CAZyme, GT4 + GT94
BF638R_RS03800, 18697-19602 (+)
BF638R_RS03810, 20707-21459 (+): CAZyme, GT2 + GT2_Glycos_transf_2
BF638R_RS03815, 21463-21978 (+)
BF638R_RS03820, 21992-22582 (+): transporter, TC 9.B.18.1.2
BF638R_RS03830, 23191-24324 (+)

Name of this entry: capsule polysaccharide biosynthesis locus of Bacteroides fragilis (PUL0495).